CTP:phosphatidate cytidyltransferase
KEGG reaction R01799

## Equation
CTP + Phosphatidate <=> Diphosphate + CDP-diacylglycerol

## Compounds
Diphosphate (C00013, H4P2O7)
CTP (C00063, C9H16N3O14P3)
CDP-diacylglycerol (C00269, C14H19N3O15P2R2)
Phosphatidate (C00416, C5H7O8PR2)

## Substrate-product pairs
CDP-diacylglycerol / Phosphatidate (RC00002)

## Pathways
Glycerophospholipid metabolism (map00564)
Metabolic pathways (map01100)
Biosynthesis of secondary metabolites (map01110)

## Modules
Phosphatidylethanolamine (PE) biosynthesis, PA => PS => PE (M00093)

## Enzymes
phosphatidate cytidylyltransferase (EC 2.7.7.41)

## Orthologs
phosphatidate cytidylyltransferase (CDS1, CDS2, K00981): human CDS1, CDS2; budding yeast CDS1; Arabidopsis CDS1, CDS4, CDS5, CDS2, AT4G26770; E. coli cdsA, ynbB

## Cross-references
RHEA: 16232
